bergamotene biosynthesis I (MetaCyc pathway; reactions matched in BKMS-react)

- exo-alpha-bergamotene synthase (EC 4.2.3.81): (2E,6E)-farnesyl diphosphate = (-)-exo-alpha-bergamotene + diphosphate
   note: natural substrates
   ids: MetaCyc RXN-8621; BRENDA BR49780
Gene names in square brackets are Swiss-Prot proteins with that EC number.